bradykinin, des-Arg(9)-
Mus musculus, Comparative Toxicogenomics Database, MeSH C024626

Bradykinin, des-Arg(9)- results in increased expression of protein:
- Bdkrb1 (PMID 16039549)

Interactions in context:
- lipopolysaccharide A promotes the reaction [bradykinin, des-Arg(9)- results in increased expression of BDKRB1 protein] (PMID 16039549)
- Thalidomide inhibits the reaction [bradykinin, des-Arg(9)- results in increased expression of BDKRB1 protein] (PMID 16039549)
- TNF protein promotes the reaction [bradykinin, des-Arg(9)- results in increased expression of BDKRB1 protein] (PMID 16039549)
- TNFRSF1A protein promotes the reaction [bradykinin, des-Arg(9)- results in increased expression of BDKRB1 protein] (PMID 16039549)

Effects on cell and tissue processes:
- [bradykinin, des-Arg(9)- binds to and results in increased activity of BDKRB1 protein] which affects positive regulation of relaxation of smooth muscle, in Trachea (PMID 24380835)
- Dexamethasone inhibits the reaction [[bradykinin, des-Arg(9)- binds to and results in increased activity of BDKRB1 protein] which affects positive regulation of relaxation of smooth muscle], in Trachea (PMID 24380835)
- Nicotine inhibits the reaction [[bradykinin, des-Arg(9)- binds to and results in increased activity of BDKRB1 protein] which affects positive regulation of relaxation of smooth muscle], in Trachea (PMID 24380835)
